PLOD3 (Homo sapiens): relations recorded in Comparative Toxicogenomics Database

PLOD3 is affected by (-)-epigallocatechin 3-gallate [PMID 20706672, 22079256]; 1,10-phenanthroline [PMID 19502547]; 2,2',4,4'-Tetrabromodiphenyl ether [PMID 31675489]; 2,4,6-tribromophenol [PMID 31675489]; 2,4-dibromophenyl 2,4,6-tribromophenyl ether [PMID 31675489]; 3,3',5,5'-tetrabromobisphenol A [PMID 31675489]; 4,4'-sulfonyldiphenol [PMID 34186270]; Arsenic [PMID 25304211]; Dithiothreitol [PMID 21692457]; N-benzyloxycarbonyl-L-leucyl-L-leucyl-L-leucinal [PMID 21692457]; Osajin [PMID 20706672]; Pomiferin [PMID 20706672]; Resveratrol [PMID 20706672]; Rosavin [PMID 20706672]; acrylamide [PMID 32763439]; bis(2-ethylhexyl) phthalate [PMID 31163220]; bisphenol A [PMID 21786754, 30903817, 31601247, 31675489, 34186270, 37567409]; bisphenol F [PMID 34186270]; cadmium dichloride [PMID 21297351, 26472689]; chlorogenic acid [PMID 20706672]; cyclophosphamide [PMID 16322899]; cyclosporin A [PMID 20106945, 25562108, 27989131]; decabromodiphenyl ether [PMID 31675489]; dicrotophos [PMID 28302478]; doxorubicin [PMID 16322899, 29803840].
PLOD3 is affected by fulvestrant [PMID 31601247]; genistein [PMID 20706672, 29458080]; ivermectin [PMID 32959892]; paracetamol [PMID 21420995]; potassium chromate [PMID 22079256]; puerarin [PMID 20706672]; thapsigargin [PMID 21692457]; trichostatin A [PMID 24935251]; valproic acid [PMID 29154799].